Type: synthetic organic

Targets:
1. fibroblast growth factor receptor 3 [FGFR3] (inhibitor, inhibition; pIC50 6.9; human; PMID 21493067)
2. Janus kinase 2 [JAK2] (inhibitor, inhibition, selective; pIC50 9.0; human; PMID 21493067)
3. Janus kinase 3 [JAK3] (inhibitor, inhibition; pIC50 7.8; human; PMID 21493067)
4. muscle associated receptor tyrosine kinase [MUSK] (inhibitor, inhibition; pIC50 6.7; human; PMID 21493067)
5. neurotrophic receptor tyrosine kinase 1 [NTRK1] (inhibitor, inhibition; pIC50 8.5; human; PMID 21493067)
6. ret proto-oncogene [RET] (inhibitor, inhibition; pIC50 7.7; human; PMID 21493067)

Ligand: compound 1d [PMID: 21493067]